B2-ARs implication in CRC proliferation and chemoresistance
Pharmacological interventions targeting β-adrenoceptors in colorectal cancer: an evolving paradigm. Aya Ghosn, et al. Inflammopharmacology. 2025 Sep 15;33(10). PMC12552305, F3

β2-ARs implication in CRC proliferation and chemoresistance. β-ARs, including β2-ARs, are GPCRs. Upon activation such as by catecholamines, β2-AR signaling induces the phosphorylation and subsequent activation of the extracellular signal-regulated kinases (ERK1/2) through canonical MAPK pathway signaling. Activated ERK1/2 then regulate the transcription factor NFkB, leading to increased expression of miR-155, a microRNA that functions as an oncomiR in CRC. miR-155 overexpression is mechanistically linked to mutations and dysfunction in mismatch repair (MMR) proteins, which are essential for maintaining genomic stability through DNA repair processes and cell cycle checkpoint regulation. MMR deficiency allows CRC cells to accumulate genetic mutations and proliferate despite significant DNA damage, thereby promoting both chemoresistance to conventional therapies and sustained tumor cell proliferation through evasion of DNA damage-induced cell cycle arrest
